ALK signaling pathway
Role and targeting of anaplastic lymphoma kinase in cancer. Carminia Maria Della Corte, et al. Mol Cancer. 2018;17:30. PMC5817803, F2

ALK signaling pathway. ALK activates multiple pathways, including phospholipase C γ, Janus kinase (JAK)-signal transducer and activator of transcription (STAT), PI3K-AKT, mTOR, sonic hedgehog (SMO and GLI), and MAPK signaling cascades, which affect cell growth, transformation and anti-apoptotic signaling. Receptor protein tyrosine phosphatase beta and zeta complex (PTPRB/PTPRZ1) inactivates ALK through de-phosphorylation

Candidate Homo sapiens genes, from OCR of the figure and alias matching: ALK, SMO, PTPRB, PTPRZ1, GLI1, MTOR, BAD
